Drug group: Buntanetap
KEGG drug group DG03220

## Class
- Neuropsychiatric agent
- DG01595  Cholinesterase inhibitor
- DG01593  Acetylcholinesterase inhibitor

## Members
- D12318  Buntanetap (USAN)
- D12319  Buntanetap tartrate (USAN)
